iB21_1397: Intracellular demand
Organism: Escherichia coli BL21(DE3)
7 reactions.

Boundary reactions, cytosol, leaves the system: P-Cresol; 5'-deoxyribose; Aminoacetaldehyde; S-Adenosyl-4-methylthio-2-oxobutanoate; (2R,4S)-2-methyl-2,3,3,4-tetrahydroxytetrahydrofuran; Oxamate.
Boundary reactions, periplasm, leaves the system: 2 3 2'3' Tetrakis beta hydroxymyristoyl D glucosaminyl 1 6 beta D glucosamine 1 4' bisphosphate.